Receptor: TRPC3
Organism: Homo sapiens
Protein name: Short transient receptor potential channel 3

Ligands in cell-cell communication lists:
- CALM1 (Calmodulin-1): listed by CellTalkDB, LIANA consensus, LRdb, OmniPath ligrecextra, iTALK; inhibition; PMID 11248050, 12601176, 15104175, 18215135, 11290752
- Calcium: listed by MetaLinksDB; metabolite inhibition; score 933; score 932
- Cyclic AMP: listed by MetaLinksDB; metabolite activation; score 900
- Cyclic GMP: listed by MetaLinksDB; metabolite activation; score 900
- Norgestimate: listed by MetaLinksDB; metabolite inhibition